Target: DKKL1
Organism: Homo sapiens
Identifier: Q9UK85
Protein name: Dickkopf-like protein 1

Regulation collected from pathway and interaction resources:
1. Binding partners, no direction known: ABL1 [DOMINO, SPIKE; PMID 17474147]; CRK [DOMINO, SPIKE; PMID 17474147]; FYN [DOMINO, SPIKE; PMID 17474147]

Intercellular roles and location: ecm, intracellular, secreted